Left side:
- (S)-3-(indol-3-ylmethyl)-6,7,8,8a-tetrahydropyrrolo[1,2-a]pyrazin-1-one: CHEBI:145652; formula C16H17N3O, charge 0; SMILES O=C1NC(Cc2c[nH]c3ccccc23)=CN2CCC[C@@H]12
- dimethylallyl diphosphate [prenyl diphosphate(3−)]: CHEBI:57623; formula C5H9O7P2, charge -3; SMILES CC(C)=CCOP(=O)([O-])OP(=O)([O-])[O-]
Right side:
- (S)-3-{[2-(1,1-dimethylallyl)-indol-3-yl]methyl}-6,7,8,8a-tetrahydropyrrolo[1,2-a]pyrazin-1-one: CHEBI:145655; formula C21H25N3O, charge 0; SMILES C=CC(C)(C)c1[nH]c2ccccc2c1CC1=CN2CCC[C@H]2C(=O)N1
- diphosphate [diphosphate(3−)]: CHEBI:33019; formula HO7P2, charge -3; SMILES O=P([O-])([O-])OP(=O)([O-])O
Reaction SMILES (left to right): O=C1NC(CC2=CNC3=C2C=CC=C3)=CN2CCC[C@@H]12.CC(C)=CCOP(=O)([O-])OP(=O)([O-])[O-]>>C=CC(C)(C)C1=C(CC2=CN3CCC[C@H]3C(=O)N2)C2=C(C=CC=C2)N1.O=P([O-])([O-])OP(=O)([O-])O
Status: approved, chemically balanced.

Enzymes curated in Swiss-Prot (1 proteins, 1 organisms):
- Malbranchea aurantiaca: malE, Prenyltransferase malE (L0E2P7; physiological direction left-to-right; experimental; PMID:31548667)

Literature: PMID:31548667

These participants make up RHEA:62288: (S)-3-(indol-3-ylmethyl)-6,7,8,8a-tetrahydropyrrolo[1,2-a]pyrazin-1-one + dimethylallyl diphosphate = (S)-3-{[2-(1,1-dimethylallyl)-indol-3-yl]methyl}-6,7,8,8a-tetrahydropyrrolo[1,2-a]pyrazin-1-one + diphosphate
